OXLD1 (Homo sapiens): relations recorded in Comparative Toxicogenomics Database

OXLD1 is affected by Aflatoxin B2 alpha [PMID 30157460]; Resveratrol [PMID 23557933]; benzo[a]pyrene [PMID 27901495]; cisplatin [PMID 27392435]; cyclosporin A [PMID 25562108]; temozolomide [PMID 31758290]; urethane [PMID 28818685]; valproic acid [PMID 25979313].